A pathway in Homo sapiens.

How the pathway is wired (the order is not curated; it follows the arrows of the diagram):
1. CHRFAM7A is linked to unclear function
2. GOLGA8R -> exact function unclear possibly involved in golgi apparatus organization stacking of cristae
3. GOLGA8Q -> exact function unclear possibly involved in golgi apparatus organization stacking of cristae
4. GOLGA8H -> exact function unclear possibly involved in golgi apparatus organization stacking of cristae
5. ARHGAP11B -> neocortex development (PMID 25721503)
6. ARHGAP11B binds ADP/ATP translocases (PMID 31883789)
7. Alpha-Bungarotoxin -| CHRNA7 (PMID 12885641)
8. CHRNA7 binds FYN (PMID 11278378)
9. CHRNA7 -> increased Ca2+ flux upon stimulation
10. CHRNA7 binds Acetylcholine
11. Acetylcholine stimulates CHRNA7
12. [Fanconi Anemia Pathway] is linked to FAN1
13. FAN1 binds DNA (PMID 26797144)
14. hsa-mir-211 (MIR211) -| tumor growth (PMID 21109473)
15. KLF13 binds CREBBP (PMID 11748222)
16. KLF13 binds SERPINH1 (PMID 11748222)
17. KLF13 binds KAT2B (PMID 11748222)
18. OTUD7A is linked to dendritic growth neuronal development ASD risk gene (PMID 29395074)
19. MTMR10 is linked to Function unclear Inactive phosphatidyl- inositol 3-phosphatase 10 Source: https://www.uniprot.org/uniprot/Q9NXD2
20. FANCD2 stimulates FAN1 (PMID 26797144)
21. light -| glutamate
22. glutamate -| GRM6 (PMID 28715957, 26111660)
23. GRM6 -| TRPM1 (PMID 28715957, 26111660)
24. TRPM1 is linked to unspecific cation channel
25. CCL5 drives transcription or translation of CCL5 (stimulated by KLF13; PMID 10023774)
26. CCL5 stimulates GPR75 (PMID 17001303)
27. CCL5 is linked to recruitment and stimulation of leukocytes and NKs

Also drawn, without a connecting line: FANCD2; RNU6-17P; RN7SL196P; RN7SL796P; DNM1P50; ULK4P2; RN7SL628P; GOLGA8UP; RN7SL82P; HERC2P10; RNU6-18P; LINC02352; UBE2CP4; RNU6-466P

Members (33): RN7SL796P, DNM1P50, ULK4P2, RN7SL628P, GOLGA8UP, RN7SL82P, HERC2P10, RNU6-466P, LINC02352, UBE2CP4, RNU6-18P, RNU6-17P, RN7SL196P, KLF13, CHRNA7, MTMR10, GPR75, GOLGA8R, CREBBP, TRPM1, FANCD2, OTUD7A, GOLGA8Q, MIR211, CHRFAM7A, ARHGAP11B, CCL5, FAN1, GOLGA8H, FYN, GRM6, SERPINH1, KAT2B

Compounds: DNA, Acetylcholine, glutamate, Alpha-Bungarotoxin

This is the pathway: 15q13.3 copy number variation syndrome
Homo sapiens pathway, WikiPathways WP4942
Classified as: disease pathway; genetic disease; chromosomal deletion syndrome; chromosome 15q13.3 microdeletion syndrome

This pathway shows the genes deleted or duplicated in 15q13.3 copy number variation syndrome. The affected region is between 30,500,000-32,500,000 bp on Chromosome 15. The major genes in this region are OTUD7A and CHRNA7 which are known influencers of neuronal development and function. For several genes in this regio there are no exact functions known yet - e.g. the GOLGA gene group or the MTMR10 which is similar to phosphatidyl-inositol 3 phosphatases but without an active catalytic centre. The breakpoints 30,500,000-32,500,000 are from "15q13.3 Microdeletion", Bregje WM van Bon et al. in Gene reviews PMID: 20301295.

Linked pathways: Fanconi Anemia Pathway
Diagram labels: ubiquitinated protein; RNA gene; pseudo gene; Schizophrenia risk gene; Chromosome 15:30,500,00; Chromosome 15:32,500,000; Regulation of photosensitiviy of retina
References:
- Song A et al. (1999) RFLAT-1: a new zinc finger transcription factor that activates RANTES gene expression in T lymphocytes. Immunity. PMID 10023774
- Kihara T et al. (2001) alpha 7 nicotinic receptor transduces signals to phosphatidylinositol 3-kinase toblock A beta-amyloid-induced neurotoxicity. J Biol Chem. PMID 11278378
- Schneider FM et al. (2015) Properties and functions of TRPM1 channels in the dendritic tips of retinal ON-bipolar cells. Eur J Cell Biol. PMID 26111660
- Martemyanov KA et al. (2017) The Transduction Cascade in Retinal ON-Bipolar Cells: Signal Processing and Disease. Annu Rev Vis Sci. PMID 28715957
- Uddin M et al. (2018) OTUD7A Regulates Neurodevelopmental Phenotypes in the 15q13.3 Microdeletion Syndrome. Am J Hum Genet. PMID 29395074
- Levy C et al. (2010) Intronic miR-211 assumes the tumor suppressive function of its host gene in melanoma. Mol Cell. PMID 21109473
- Adler LE et al. (1993) Normalization of auditory physiology by cigarette smoking in schizophrenic patients. Am J Psychiatry. PMID 8238642
- Ionita-Laza I et al. (2014) Scan statistic-based analysis of exome sequencing data identifies FAN1 at 15q13.3 as a susceptibility gene for schizophrenia and autism. Proc Natl Acad Sci U S A. PMID 24344280
- Namba T et al. (2020) Human-Specific ARHGAP11B Acts in Mitochondria to Expand Neocortical Progenitors by Glutaminolysis. Neuron. PMID 31883789
- Ignatov A et al. (2006) RANTES stimulates Ca2+ mobilization and inositol trisphosphate (IP3) formation in cells transfected with G protein-coupled receptor 75. Br J Pharmacol. PMID 17001303
- Lachaud C et al. (2016) Ubiquitinated Fancd2 recruits Fan1 to stalled replication forks to prevent genome instability. Science. PMID 26797144
- Song CZ et al. (2002) Functional interaction between coactivators CBP/p300, PCAF, and transcription factor FKLF2. J Biol Chem. PMID 11748222
- Young HS et al. (2003) Alpha-bungarotoxin binding to acetylcholine receptor membranes studied by low angle X-ray diffraction. Biophys J. PMID 12885641
- Florio M et al. (2015) Human-specific gene ARHGAP11B promotes basal progenitor amplification and neocortex expansion. Science. PMID 25721503